acrylate degradation I

Organisms with evidence: Halomonas sp. HTNK1, Candida albicans SC5314, Metallosphaera sedula, Chloroflexus aurantiacus, Ureibacillus massiliensis
Source: MetaCyc
The source copy stores no step order; order and directions below are inferred from shared metabolites.

Identifier: PWY-6373
Pathway class: Acrylate Degradation
Expected taxonomic range: Bacteria

Steps:
1. acrylate + coenzyme A + H+ => acryloyl-CoA + H2O (EC 2.3.1.-; RXN-10985)
   enzyme: acrylate:acyl-coA CoA transferase [Halomonas sp. HTNK1], encoded by acuN (C8YX88)
2. acryloyl-CoA + H2O <=> 3-hydroxypropanoyl-CoA (EC 4.2.1.116; RXN-6383)
   enzyme: 3-hydroxypropionyl-CoA dehydratase, gene not recorded (protein propionyl-CoA synthase subunit)
   enzyme: D-specific acryloyl-CoA hydratase [Candida albicans SC5314], encoded by FOX2 (A0A1D8PJ13); located in peroxisome
   enzyme: 3-hydroxypropionyl-CoA dehydratase [Metallosphaera sedula], encoded by Msed_2001
   enzyme: 3-hydroxypropionyl-CoA dehydratase [Chloroflexus aurantiacus], encoded by pcs (Q8VRG6)
3. 3-hydroxypropanoyl-CoA + H2O => H+ + 3-hydroxypropanoate + coenzyme A (EC 3.1.2.4; RXN-6384)
   enzyme: 3-hydroxypropanonyl-CoA hydrolase [Candida albicans SC5314], encoded by EHD3 (Q5AI24); located in mitochondrion
4. 3-hydroxypropanoate + NAD+ <=> 3-oxopropanoate + NADH + H+ (EC 1.1.1.59; 3-HYDROXYPROPIONATE-DEHYDROGENASE-RXN)
   enzyme: 3-hydroxypropionate dehydrogenase [Halomonas sp. HTNK1], encoded by dddA (C8YX89)
   enzyme: 3-hydroxypropanonate dehydrogenase [Candida albicans SC5314], encoded by HPD1 (A0A1D8PQ07); located in mitochondrion
   enzyme: 3-hydroxypropionate dehydrogenase [Ureibacillus massiliensis], encoded by pydE (A0A0A3J5T1)
5. 3-oxopropanoate + coenzyme A + NAD(P)+ => acetyl-CoA + CO2 + NAD(P)H (EC 1.2.1.18; RXN-9958)
   enzyme: malonate-semialdehyde dehydrogenase [Halomonas sp. HTNK1], encoded by dddC (C8YX90)

Genes (9): acuN, FOX2, Msed_2001, pcs, EHD3, dddA, HPD1, pydE, dddC
